A KEGG module

Required orthologs, block by block:
(1) LysR family transcriptional regulator, regulator for bpeEF and oprC (bpeT, K18900)
(2) complex of membrane fusion protein, multidrug efflux system (bpeE, K18901) + multidrug efflux pump (bpeF, K18902) + outer membrane protein, multidrug efflux system (oprC, opcM, K18903)

Logical definition:
K18900 K18901+K18902+K18903

This module is Multidrug resistance, efflux pump BpeEF-OprC.
KEGG module M00698
Type: Signature module
